SLC25A12 (Homo sapiens): relations recorded in Comparative Toxicogenomics Database
Gene-to-gene relations here were derived automatically, often by joining two papers through a shared chemical. They need not mean that one gene acts on the other.

SLC25A12 has its expression controlled by NOG [PMID 27188386]; PPARA [PMID 19710929].
SLC25A12 is affected by (-)-epigallocatechin 3-gallate [PMID 22079256]; Selenium [PMID 19244175]; Vitamin E [PMID 19244175]; aristolochic acid A [PMID 33212167]; atrazine [PMID 22378314]; benzo[a]pyrene [PMID 20064835, 20106945, 21632981]; benzo[a]pyrene diol epoxide I [PMID 19150397]; benzo[e]pyrene [PMID 30157460]; bis(2-ethylhexyl) phthalate [PMID 31163220]; bisphenol A [PMID 34186270, 37567409]; carbamazepine [PMID 25979313]; cisplatin [PMID 21858171]; cobalt dichloride [PMID 19320972]; copper(II) sulfate [PMID 19549813]; cyclosporin A [PMID 19770486, 25562108]; dicrotophos [PMID 28302478]; dorsomorphin [PMID 27188386]; doxorubicin [PMID 29803840]; entinostat [PMID 26272509, 27188386]; ivermectin [PMID 32959892]; methapyrilene [PMID 30157460]; obeticholic acid [PMID 27939613]; panobinostat [PMID 26272509, 27188386]; paracetamol [PMID 17562736, 25704631]; phenylmercury acetate [PMID 26272509, 27188386].
SLC25A12 is affected by pirinixic acid [PMID 19710929]; piroxicam [PMID 21858171]; potassium chromate [PMID 22079256]; quercetin [PMID 21632981]; sodium arsenite [PMID 34032870]; temozolomide [PMID 31758290]; trichostatin A [PMID 24935251]; triclosan [PMID 30510588]; urethane [PMID 28818685]; valproic acid [PMID 23179753, 24383497, 26272509, 27188386, 29154799]; vorinostat [PMID 27188386].